# Medulloblastoma
Organism: Homo sapiens
Source: DisGeNet, disease

Members (50):
APC, ATM, ATOH1, AXIN1, BRCA2, BRD2, BRD3, BRD4, CCNE1, CDK6, CTNNB1, DNMT1, EHMT1, ERBB2, ESR2, FLI1, HIC1, IRS2, KAT6A, KDM4B, KDM4C, KDM6A, L3MBTL2, L3MBTL3, MPL, MYC, MYCL, MYCN, NBN, OTX2, PALB2, PDGFRA, PIK3CG, PMS2, PRAME, PTCH1, PTCH2, RASSF1, S100A10, S100A4, S100A6, SCG5, SCML2, SKP2, SMO, SMYD4, STAT3, STRADA, SUFU, VAV1